Pathway figure: Treatment selection based on etiology and epilepsy classification
Paper: Treatment of pediatric epilepsy. Junxiao Li, et al. Pediatr Investig. 2026 Feb;10(1). PMC12921632, F1

Caption: Treatment selection based on etiology and epilepsy classification. The therapeutic strategy prioritizes etiology‐specific interventions when available. The pathway begins with the identification of a treatable etiology (gray box). For patients without a targetable etiology or who are not candidates for curative/disease‐modifying therapy, symptomatic management with anti‐seizure medications and dietary therapy (if necessary) (pink box) is recommended. For patients with drug‐resistant epilepsy, surgical treatment (blue box), including resection surgery, disconnection surgery, ablation therapy, and neuromodulation, should be taken into consideration. ASMs, anti‐seizure medications; CCT, corpus callosotomy; GLUT1DS, glucose transporter type 1 deficiency syndrome; KD, ketogenic diet; LITT, laser interstitial thermal therapy; mTOR, mammalian target of rapamycin; RF‐TC, radiofrequency thermocoagulation
